Ligand: Celsr3
Organism: Mus musculus
Protein name: Cadherin EGF LAG seven-pass G-type receptor 3

Receptors in cell-cell communication lists:
- Celsr3 (Cadherin EGF LAG seven-pass G-type receptor 3): listed by ConnectomeDB2025; inferred from the human pair; PMID 17618280
- Ryk (Inactive tyrosine-protein kinase RYK): listed by NicheNet v1; predicted